Pathway figure: Retinoic acid (RA) signaling pathway and CDH candidate genes
Paper: Genetic Factors in Congenital Diaphragmatic Hernia. A. M. Holder, et al. Am J Hum Genet. 2007 May;80(5):825-845. PMC1852742, Figure  2
Text mining of the figure suggests these Homo sapiens genes: RXRB, RXRG, RBP2, RXRA, ZFPM2, RARB, RARG, RBP1, RARA, NR2F1, CRABP1, GATA5, ALDH1A2, CRABP2

Caption: Retinoic acid (RA) signaling pathway and CDH candidate genes. Retinol travels to target cells via the blood and is taken up by receptors on the cell surface. Once in the cytoplasm, retinol is converted to retinal by retinol dehydrogenases and then to RA by retinal dehydrogenases, of which RALDH2 is the predominant enzyme. The action of RALDH2 can be inhibited by teratogens, such as nitrofen. Several binding proteins are present in the cytoplasm, including retinol-binding proteins 1 and 2 (RBP1 and RBP2), which bind retinol and retinal, and cellular RA-binding proteins 1 and 2 (CRABP1 and CRABP2). When RA enters the nucleus, it mediates its effects by binding to RA receptors (RARs) and retinoid X receptors (RXRs). RARs and RXRs dimerize and regulate gene expression by binding to short DNA sequences—RA-responsive elements (RAREs) and retinoid X–responsive elements (RXREs)—located in the vicinity of target genes. COUP-TFII expression is upregulated by RA. COUP-TFII can act as a repressor of this pathway by directly sequestering RXR, thereby preventing heterodimerization to RAR and inhibiting gene transcription. This process may be a negative feedback system that precisely balances the transcription of certain genes during diaphragm development. COUP-TFII has been shown to interact physically with FOG2, which, in turn, modulates the transcriptional activity of GATA4, GATA5, and GATA6.
